Type: synthetic organic, approved drug

Targets:
1. Retinoic acid receptor-α [RARA] (agonist; pEC50 6.3; human; PMID 29706423)
2. Retinoic acid receptor-β [RARB] (agonist; pEC50 6.9; human; PMID 29706423)
3. Retinoic acid receptor-γ [RARG] (agonist, selective; pEC50 8.1; human; PMID 29706423)

Ligand: trifarotene